Glutathione metabolism in Homo sapiens
Subsystem of Human-GEM, a genome-scale metabolic model of Homo sapiens. It holds 17 reactions and 32 genes.

1. S-(hydroxymethyl)glutathione dehydrogenase, EC 1.1.1.284
   formylglutathione + H+ + NADH <-> hydroxymethylglutathione + NAD+  (cytosol)
   Genes: ADH5
   Evidence: PMID 18288723
   Rhea 19985; KEGG R06983; MetaNetX MNXR146812

2. S-Formylglutathione hydrolase, EC 3.1.2.12
   formylglutathione + H2O -> formate + GSH + H+  (cytosol)
   Genes: ESD
   Evidence: PMID 18288723
   Rhea 14961; KEGG R00527; MetaNetX MNXR104357

3. glutathione:hydrogen-peroxide oxidoreductase, EC 1.11.1.9, 1.11.1.27
   2 GSH + H2O2 -> GSSG + 2 H2O  (cytosol)
   Genes: GPX7 or PRDX1 or PRDX6 or PRDX5 or GPX8 or PRDX3 or GPX4 or PRDX2 or GPX2 or GPX6 or GPX3 or GPX5 or GPX1
   Evidence: PMID 12427732, 2229017, 25178, 28781, 4209402, 6882790, 7437054
   Rhea 16834; KEGG R00274; MetaNetX MNXR100446

4. glutathione:NAD+ oxidoreductase, EC 1.8.1.7
   GSSG + H+ + NADH -> 2 GSH + NAD+  (cytosol)
   Genes: GSR
   Evidence: PMID 10781871, 12821209, 237878, 31912, 4380255, 8981046, 9621574
   Rhea 75699; KEGG R00094; MetaNetX MNXR100097

5. glutathione gamma-glutamylaminopeptidase, EC 2.3.2.2, 3.4.11.4
   GSH + H2O -> cys-gly + glutamate  (cytosol)
   Genes: GGT5 or GGT1 or GGTLC2 or GGT7 or GGT6 or GGTLC3
   Evidence: PMID 1968061, 3511062
   Rhea 28807; KEGG R00494; MetaNetX MNXR100136

6. L-cysteinylglycine dipeptidase, EC 3.4.11.1, 3.4.11.2
   cys-gly + H2O -> cysteine + glycine  (cytosol)
   Genes: LAP3 or NPEPPS or ANPEP
   Evidence: PMID 16189153, 9751082
   Rhea 28783; KEGG R00899; MetaNetX MNXR95828

7. L-glutamate:L-cysteine gamma-ligase (ADP-forming), EC 6.3.2.2
   ATP + cysteine + glutamate -> ADP + gamma-glutamyl-cysteine + H+ + Pi  (cytosol)
   Genes: GCLC and GCLM
   Evidence: PMID 10218110, 10978506
   Rhea 13285; KEGG R00894; MetaNetX MNXR100074

8. gamma-L-glutamyl-L-cysteine:glycine ligase (ADP-forming), EC 6.3.2.3
   ATP + gamma-glutamyl-cysteine + glycine -> ADP + GSH + H+ + Pi  (cytosol)
   Genes: GSS
   Evidence: PMID 10978506, 11080313, 2888673
   Rhea 13558; KEGG R00497; MetaNetX MNXR100450

9. gamma-glutamyltransferase (alanine to (5-L-glutamyl)-L-amino acid), EC 2.3.2.2
   alanine [cytosol] + GSH [cytosol] -> (5-L-glutamyl)-L-amino acid [extracellular] + cys-gly [extracellular]
   Genes: GGT5 or GGT1 or GGTLC2 or GGT7 or GGTLC1 or GGT6
   MetaNetX MNXR100452

10. gamma-glutamylcyclotransferase ((5-L-glutamyl)-L-amino acid), EC 4.3.2.9
   (5-L-glutamyl)-L-amino acid [extracellular] -> 5-oxoproline [cytosol] + alanine [cytosol]
   Genes: GGCT or GGACT
   MetaNetX MNXR143124

11. 5-oxo-L-proline amidohydrolase (ATP-hydrolysing), EC 3.5.2.9
   5-oxoproline + ATP + 2 H2O -> ADP + glutamate + H+ + Pi  (cytosol)
   Genes: OPLAH
   Evidence: PMID 10078874, 9516961
   Rhea 10348; KEGG R00251; MetaNetX MNXR138674

12. L-cysteinylglycine dipeptidase, EC 3.4.11.1, 3.4.11.2
   cys-gly + H2O -> cysteine + glycine  (extracellular)
   Genes: LAP3 or NPEPPS or ANPEP
   Evidence: PMID 16189153, 9751082
   Rhea 28783; KEGG R00899; MetaNetX MNXR95828

13. gamma-glutamylcyclotransferase (gamma-glutamyl-cysteine), EC 4.3.2.9
   gamma-glutamyl-cysteine -> 5-oxoproline + cysteine  (cytosol)
   Genes: GGCT or GGACT
   Evidence: PMID 6137189
   KEGG R02743; MetaNetX MNXR139137

14. glutathione:hydrogen-peroxide oxidoreductase, EC 1.11.1.9, 1.11.1.27
   2 GSH + H2O2 -> GSSG + 2 H2O  (extracellular)
   Genes: GPX7 or PRDX1 or PRDX6 or PRDX5 or GPX8 or GPX4 or PRDX2 or GPX2 or GPX6 or GPX3 or GPX5 or GPX1
   Evidence: PMID 12427732, 2229017, 25178, 28781, 4209402, 6882790, 7437054
   Rhea 16834; KEGG R00274; MetaNetX MNXR100446

15. glutathione gamma-glutamylaminopeptidase, EC 2.3.2.2, 3.4.11.4
   GSH + H2O -> cys-gly + glutamate  (extracellular)
   Genes: GGT5 or GGT1 or GGTLC2 or GGT7 or GGT6 or GGTLC3
   Evidence: PMID 1968061, 3511062
   Rhea 28807; KEGG R00494; MetaNetX MNXR100136

16. glutathione:NAD+ oxidoreductase, EC 1.8.1.7
   GSSG + H+ + NADH -> 2 GSH + NAD+  (mitochondria)
   Genes: GSR
   Evidence: PMID 10781871, 12821209, 237878, 31912, 4380255, 8981046, 9621574
   Rhea 75699; KEGG R00094; MetaNetX MNXR100097

17. glutathione:hydrogen-peroxide oxidoreductase, EC 1.11.1.9, 1.11.1.27
   2 GSH + H2O2 -> GSSG + 2 H2O  (mitochondria)
   Genes: GPX7 or PRDX1 or PRDX6 or PRDX5 or GPX8 or PRDX3 or GPX4 or PRDX2 or GPX2 or GPX6 or GPX3 or GPX5 or GPX1
   Evidence: PMID 12427732, 2229017, 25178, 28781, 4209402, 6882790, 7437054
   Rhea 16834; KEGG R00274; MetaNetX MNXR100446